Reaction catalysed:
- (S)-2,3-diaminopropanoate + fumarate + ATP = N(3)-fumaroyl-(S)-2,3-diaminopropanoate + AMP + diphosphate
Rhea reactions: (S)-2,3-diaminopropanoate + fumarate + ATP = N(3)-fumaroyl-(S)-2,3-diaminopropanoate + AMP + diphosphate (RHEA:44340)
Pathways recorded on its proteins:
- Antibiotic biosynthesis (1)

Swiss-Prot proteins (1 in 1 organisms):
- Enterobacter agglomerans (Erwinia herbicola) (Pantoea agglomerans): ddaG (E2JA32)

This is EC 6.3.2.46, fumarate--(S)-2,3-diaminopropanoate ligase.
Class: Ligases (EC 6.-.-.-) > Forming carbon-nitrogen bonds (EC 6.3.-.-) > Acid--amino-acid ligases (peptide synthases) (EC 6.3.2.-)
Comments:
- The enzyme, characterized from the bacterium Enterobacter agglomerans, is involved in biosynthesis of dapdiamide tripeptide antibiotics, a family of fumaramoyl- and epoxysuccinamoyl-peptides named for the presence of an L-2,3-diaminopropanoate (DAP) moiety and two amide linkages in their scaffold.
